Complex: NFKB1-POU2F1-POU2F2-RELA-YY1 complex
Species: Homo sapiens
Database: CORUM
Description: This complex exists in healthy and malignant B-cell lines.
Synonyms: hs4 enhancer complex (faster migrating complex)
Functions: DNA binding; nucleus; regulation of DNA-templated transcription; canonical NF-kappaB signal transduction; B cell differentiation; regulation of RNA biosynthetic process
Cell line: B-cells
Purification: electrophoretic mobility supershift assay
Reference: PMID 14707079

Subunits (5):
- NFKB1 (nuclear factor kappa B subunit 1): Nuclear factor NF-kappa-B p105 subunit
- POU2F1 (POU class 2 homeobox 1): POU domain, class 2, transcription factor 1
- POU2F2 (POU class 2 homeobox 2): POU domain, class 2, transcription factor 2
- YY1 (YY1 transcription factor): Transcriptional repressor protein YY1
- RELA (RELA proto-oncogene, NF-kB subunit): Transcription factor p65
